# LSM1-7-PAT1 complex, variant LSM1B-LSM3B-LSM6A-PAT1H2
Organism: Arabidopsis thaliana
Complex Portal accession: CPX-1405
Assembly: Heterooctamer

A cytoplasmic complex essential for P-body formation and deadenylation-dependent decapping of mRNA thereby regulating mRNA decay and subsequent degradation by the 5-to-3-prime pathway. Loss of LMS1 subunits leads to a range of severe developmental abnormalities.

Properties: Based on data from mammalian and yeast orthologues the LSM1-7 ring forms first and subsequently binds Pat1 and the relevant mRNA. Arabidopsis has 2 loci for LSM1, LSM3 & LSM6 each and 3 for PAT1 resulting in a large range of variants.

Gene Ontology: P-body (GO:0000932); mRNA binding (GO:0003729); deadenylation-dependent decapping of nuclear-transcribed mRNA (GO:0000290); Lsm1-7-Pat1 complex (GO:1990726)

Components:
LSM4 (Sm-like protein LSM4, UniProt F4K4E3), 1 copy
LSM2 (Sm-like protein LSM2, UniProt Q1H595), 1 copy
LSM1B (Sm-like protein LSM1B, UniProt Q8LFL8), 1 copy
PAT1H2 (Protein PAT1 homolog 2, UniProt Q94C98), 1 copy
LSM3B (Sm-like protein LSM3B, UniProt Q9C6K5), 1 copy
LSM5 (Sm-like protein LSM5, UniProt Q9FKB0), 1 copy
LSM6A (Sm-like protein LSM6A, UniProt Q9M1Z3), 1 copy
LSM7 (Sm-like protein LSM7, UniProt Q9SI54), 1 copy

Evidence: biological system reconstruction evidence based on inference from background scientific knowledge used in manual assertion (ECO:0005547)
References: PMID 25603932, PMID 23620288, PMID 23221597